Transport systems of one family in the Transporter Classification Database (Viral Fusion Pores).

Envolope glycoprotein of 341 aas and 3 TMSs, one N-terminal and two C-terminal, gPr72. Three YXXL sequences of a Bovine Leukemia Virus TEnv transmembrane protein are independently required for fusion activity by controlling expression on the cell membrane (Matsuura et al. 2019). The fusion peptide mediates fusion of the viral envelop with the cell membrane (Meher and Chakraborty 2020).
  Example: Viruses Retroviridae Env protein of bovine leukemia virus
  Substrates: molecule

Envelope glycoprotein of 259 aas, Env
  Example: Viruses Retroviridae Env of Human T-cell leukemia virus 2 (HTLV-2)
  Substrates: molecule

Envelope glycoprotein of 214 aas (partial) Gp30.
  Example: Viruses Retroviridae Gp30 of bovine leukemia viru
  Substrates: molecule

The Human T-cell leukemia virus 1, HTLV-1, of 488 aas and 2 TMSs, N- and C-terminal. The glycine-rich region of this transmembrane protein is involved in membrane fusion. It is a class I viral fusion protein (Wilson et al. 2005). The N-terminal fusion peptide initiates virus-cell membrane fusion. The fusion peptide is linked to the coiled-coil core through a conserved sequence that is rich in glycines. Wilson et al. 2005 investigated the functional role of the glycine-rich segment, Met-326 to Ser-337, of gp21. Alanine substitution for the hydrophobic residue Ile-334 caused a 90% reduction in cell-cell fusion activity without a detectable effect on the lipid-mixing and pore forming phases of fusion. Retroviral glycoprotein fusion thus appears to require flexibility within the glycine-rich segment and hydrophobic contacts mediated by this segment (Wilson et al. 2005).
  Example: Viruses Ortervirales HTLV-1 of T-cell leukemia virus 1

Name of this entry: The Bovine Leukemia Virus Envelope Glycoprotein (BLV-Env) Family (TC 1.G.17).